A KEGG ortholog group

[Pathways]
Longevity regulating pathway - worm (map04212)
Glucagon signaling pathway (map04922)

[Functional classification]
KEGG Orthology (KO) > Brite Hierarchies > Protein families: metabolism > Protein phosphatases and associated proteins
KEGG Orthology (KO) > Brite Hierarchies > Protein families: genetic information processing > DNA repair and recombination proteins
Protein phosphatases and associated proteins > Protein serine/threonine phosphatases > Phosphoprotein phosphatases (PPPs) > Protein phosphatase-4 > Regulatory subunits
DNA repair and recombination proteins > Eukaryotic type > DSBR (double strand breaks repair) > HR (homologous recombination) > Protein phosphatase 4

Name of this ortholog: protein phosphatase 4 regulatory subunit 3
KEGG ortholog K17491
Symbol: SMEK, PPP4R3

[Genes in model organisms]
Homo sapiens (human): PPP4R3C, PPP4R3A, PPP4R3B
Mus musculus (house mouse): Ppp4r3b, Ppp4r3c2, Ppp4r3c1, Ppp4r3a
Drosophila melanogaster (fruit fly): flfl
Caenorhabditis elegans (nematode): smk-1
Saccharomyces cerevisiae (budding yeast): PSY2
Arabidopsis thaliana (thale cress): AT3G06670, AT5G49390
Rattus norvegicus (rat): Ppp4r3cl3, Ppp4r3cl2, Ppp4r3c, Ppp4r3a, Ppp4r3cl1, Ppp4r3b
Danio rerio (zebrafish): ppp4r3b, ppp4r3a
Schizosaccharomyces pombe (fission yeast): psy2
Oryza sativa japonica (Japanese rice): 4326847, 4337863

[Cross-references]
GO: 0030362

[References]
Chowdhury D et al. A PP4-phosphatase complex dephosphorylates gamma-H2AX generated during DNA replication. Mol Cell 31:33-46 (2008) doi:10.1016/j.molcel.2008.05.016
